Caption: (a) A schematic representation of the potential binding pathways involved in the piecewise assemblage of a proliferative signaling complex of FGF2/HSPG/FGFR in a 2:2:2 stoichiometry. In all three pathways, binding order of the constituents vary in the initial and intermediate binding steps. In Pathway A, FGF2 (L) binds to FGFR (Rs), forming CsRF, which binds to an HSPG (Hs), to form the intermediate complex (CsI). In Pathway B, FGF2 (L) binds to an HSPG (Hs) forming CsHF, which can be internalized (kiCHF) or released into the medium (krelCHF). CsHF then binds to an FGFR (Rs) to form CsI. In Pathway C, the receptors (Rs and Hs) bind initially to form CsHR, then FGF2 (L) binds to that complex to form the intermediate complex CsI. The tertiary binding event is the same in all pathways—two intermediate complexes bind to form the ternary signaling complex (CsT), which can be internalized (kicT). Cell surface HSPGs can also be internalized (kiH) or released into the surrounding medium (krelH). (b) The potential intracellular processing events of endocytosed FGF2. The growth factor can enter the cell when bound to HSPGs (CsHF) or when part of the ternary signaling complex (CsT). Surface HSPG (Hs) and HSPG-bound FGF2 (CsHF) can also be released into the surrounding medium without being internalized (krelH, krelCHF). Once internalized, the 18 kDa growth factor is cleaved into a 16 kDa form (). FGF2 in the ternary complex can be transported with its receptors to the nucleus for further signaling. Some internalized (,) FGF2 is degraded into low molecular weight fragments (CLMW) before further degradation and subsequent release for the cell. Internalized HSPG (Hi) can also be degraded into low molecular weight fragments (HLMW) before further degradation and subsequent release for the cell.
Paper: Fibroblast Growth Factor 2 Induced Proliferation in Osteoblasts and Bone Marrow Stromal Cells: A Whole Cell Model. Melissa A. Dupree, et al. Biophys J. 2006 Oct 15;91(8):3097-3112. PMC1578487, F3
Pathway figure: A schematic representation of the potential binding pathways involved in the piecewise assemblage of a proliferative signaling complex of FGF2/HSPG/FGFR in a 2:2:2 stoichiometry
